SREBF1: innate immunity interactions
Curated in InnateDB. Organism: Homo sapiens.

- SREBF1 directly interacts with PLA2G6 promoter (direct interaction; PLA2G6 DNA). electrophoretic mobility shift assay, PMID 15450207